MNXR133062: deacetoxycephalosporin-C synthase

Reaction: 2-oxoglutarate (MNXM1368744) + penicillin G (MNXM1812) + O2 (MNXM735438) = CO2 (MNXM13) + Phenylacetyl-7-aminodeacetoxy cephalosporanic acid (MNXM163553) + succinate (MNXM25) + H2O (WATER)
Not balanced or not checked.
Compounds:
- 2-oxoglutarate (MNXM1368744; chebi:16810), C5H4O5, charge -2, SMILES O=C([O-])CCC(=O)C(=O)[O-]
- penicillin G (MNXM1812; chebi:51354), C16H17N2O4S, charge -1, SMILES CC1(C)S[C@@H]2[C@H](NC(=O)CC3=CC=CC=C3)C(=O)N2[C@H]1C(=O)[O-]
- O2 (MNXM735438; chebi:15379), O2, charge 0, SMILES O=O
- CO2 (MNXM13; chebi:16526), CO2, charge 0, SMILES O=C=O
- Phenylacetyl-7-aminodeacetoxy cephalosporanic acid (MNXM163553; sabiorkM:20979)
- succinate (MNXM25; chebi:30031), C4H4O4, charge -2, SMILES O=C([O-])CCC(=O)[O-]
- H2O (WATER; mnx:WATER), H2O, charge 0, SMILES [H]O[H]
EC numbers: 1.14.20.1 (deacetoxycephalosporin-C synthase)

The same reaction in each source database:
- SABIO-RK 6929: O2 + 2-Oxoglutarate + Penicillin G = H2O + CO2 + Succinate + Phenylacetyl-7-aminodeacetoxy cephalosporanic acid
